Caption: Synthesis of the biotin pimeloyl moiety in E. coli.The pathway proceeds from A to D. Methyl groups are red. A. BioC-catalyzed methyl transfer from S-adenosyl-L-methionine (SAM) to malonyl-ACP initiates the pathway. B. Malonyl-ACP methyl ester enters the fatty acid synthetic cycle as the primer. Two rounds of the fatty acid chain elongation cycle results in pimeloyl-ACP methyl ester. C. BioH cleaves the methyl group from pimeloyl-ACP methyl ester is give pimeloyl-ACP which is a substrate for BioF. D. BioF begins assembly of the biotin rings by catalyzing the pyridoxal phosphate-dependent decarboxylative condensation of pimeloyl-ACP and Lalanine. Abbreviations: SAH, S-adenosyl-homocysteine; KAPA, 7-keto-8-aminopelargonic acid (also called 8-amino-7-oxononanois acid). The pathway is given in greater detail in [].
Paper: Advances in Synthesis of Biotin and Assembly of Lipoic Acid. John E. Cronan. Curr Opin Chem Biol. 2018 Dec;47:60-66. PMC6289770, F2
Pathway figure: Synthesis of the biotin pimeloyl moiety in E
